6''-O-Carbamoylkanamycin A (cpd31282) in ModelSEED biochemistry

formula C19H41N5O12, charge 4, mass 527.2439; SMILES NC(=O)OC[C@H]1O[C@H](O[C@@H]2[C@@H](O)[C@H](O[C@H]3O[C@H](C[NH3+])[C@@H](O)[C@H](O)[C@H]3O)[C@@H]([NH3+])C[C@H]2[NH3+])[C@H](O)[C@@H]([NH3+])[C@@H]1O; InChIKey PRWQRPNQDIKFBR-NOAMYHISSA-R

Synonyms: (1S,2R,3R,4S,6R)-4,6-diazaniumyl-3-[(6-azaniumyl-6-deoxy-alpha-D-glucopyranosyl)oxy]-2-hydroxycyclohexyl 3-azaniumyl-6-O-carbamoyl-3-deoxy-alpha-D-glucopyranoside

KEGG C20699; MetaCyc CPD-15425; ChEBI 73675

Formed in:
- Kanamycin A + O-Carbamoyladenylate => AMP + H+ + 6''-O-Carbamoylkanamycin A (rxn40315)
- H2O + ATP + Carbamoylphosphate + Kanamycin A => Phosphate + PPi + AMP + H+ + 6''-O-Carbamoylkanamycin A (rxn42208, EC 6.1.2.2)